MNXR129801: reaction in the MetaNetX namespace

Reaction: D-2'-Deoxycarbocyclic guanosine + ATP = D-2'-Deoxycarbocyclic guanosine 5'-phosphate + ADP
Not balanced or not checked.
Compounds:
- D-2'-Deoxycarbocyclic guanosine (MNXM164702; sabiorkM:25420)
- ATP (MNXM3; chebi:30616), C10H12N5O13P3, charge -4, SMILES NC1=NC=NC2=C1N=CN2[C@@H]1O[C@H](COP(=O)([O-])OP(=O)([O-])OP(=O)([O-])[O-])[C@@H](O)[C@H]1O
- D-2'-Deoxycarbocyclic guanosine 5'-phosphate (MNXM167512; sabiorkM:25468)
- ADP (MNXM40333; chebi:456216), C10H12N5O10P2, charge -3, SMILES NC1=NC=NC2=C1N=CN2[C@@H]1O[C@H](COP(=O)([O-])OP(=O)([O-])[O-])[C@@H](O)[C@H]1O
EC numbers: 2.7.1.74 (deoxycytidine kinase); 3.1.3.5 (5'-nucleotidase)

The same reaction in each source database:
- SABIO-RK 10527: ATP + D-2'-Deoxycarbocyclic guanosine = ADP + D-2'-Deoxycarbocyclic guanosine 5'-phosphate
